Protein: EPM2A (EPM2A glucan phosphatase, laforin)
Species: Homo sapiens
Database: PhosphoSitePlus regulatory sites
Protein type: EC 3.1.3.16; EC 3.1.3.48; Motility/polarity/chemotaxis; PHOSPHATASE; Protein phosphatase, dual-specificity
UniProt: O95278

Modified sites with a known effect (1):
- S25 phosphorylation: PELLVVGsRPELGRW | domain CBM_20 | function: protein stabilization; molecular association, regulation; enzymatic activity, induced | protein binding: laforin (induced); NHLRC1 (induced); PPP1CA (induced); AMPKA2 (induced) | PMID 21728993
